3alpha,7alpha,12alpha,24-Tetrahydroxy-5beta-cholestanoyl-CoA (cpd03233) in ModelSEED biochemistry

formula C48H76N7O21P3S, charge -4, mass 1212.0; SMILES CC(C(=O)SCCNC(=O)CCNC(=O)[C@H](O)C(C)(C)COP(=O)([O-])OP(=O)([O-])OC[C@H]1O[C@@H](n2cnc3c(N)ncnc32)[C@H](O)[C@@H]1OP(=O)([O-])[O-])C(O)CC[C@@H](C)[C@H]1CC[C@H]2[C@@H]3[C@H](O)C[C@@H]4C[C@H](O)CC[C@]4(C)[C@H]3C[C@H](O)[C@]12C; InChIKey PXHZOQNODUPJKC-YZBUYOTGSA-J

Synonyms: 3alpha,7alpha,12alpha,24zeta-Tetrahydroxy-5beta-cholestanoyl-CoA

KEGG C05450

Consumed in:
- NAD + 3alpha,7alpha,12alpha,24-Tetrahydroxy-5beta-cholestanoyl-CoA <=> NADH + H+ + 3alpha,7alpha,12alpha-Trihydroxy-5beta-24-oxocholestanoyl-CoA (rxn03289, EC 1.1.1.35)
- 3alpha,7alpha,12alpha,24-Tetrahydroxy-5beta-cholestanoyl-CoA <=> H2O + 3alpha,7alpha,12alpha-Trihydroxy-5beta-cholest-24-enoyl-CoA (rxn03290, EC 4.2.1.107)